Reaction: a monoglyceride + Fatty-Acids = 1-3-Diacylglycerols + H2O
Not balanced or not checked.

The same reaction in each source database:
- ModelSEED: H2O + 1-3-Diacylglycerols = Fatty-Acids + Monoacylglycerols

Names: RXN-12433.c
EC numbers: 3.1.1.-
Source identifiers: ModelSEED rxn22901
MetaNetX MNXR176420
